Organism: Escherichia coli (strain UTI89 / UPEC)

Sub-pathway: L-threonine from L-aspartate
Step 4 of 5: Homoserine kinase, gene thrB (UTI89_C0003), UniProt Q1RGK1, EC 2.7.1.39
  L-homoserine + ATP = O-phospho-L-homoserine + ADP + H(+) [RHEA:13985]
  Location: Cytoplasm
  Evidence for the pathway: by sequence model

Pathway: L-threonine biosynthesis (amino-acid biosynthesis) in Escherichia coli (strain UTI89 / UPEC).
